# Bupivacaine and meloxicam
KEGG drug D12270
Also called: Zynrelef (TN)

Properties
  Component: Bupivacaine, Meloxicam

Efficacy
  Anesthetic

Classification
  Anatomical Therapeutic Chemical (ATC) classification > N NERVOUS SYSTEM > N01 ANESTHETICS > N01B ANESTHETICS, LOCAL > N01BB Amides > N01BB59 Bupivacaine and meloxicam
  USP drug classification > Anesthetics > Local Anesthetics > Bupivacaine/ Meloxicam

Comment
  ATC code: N01BB59
  Product: D12270<US>

Cross-references
  PubChem: 497620683
